Theranostic cells for non-cancer applications
Theranostic cells: emerging clinical applications of synthetic biology. Monica P. McNerney, et al. Nat Rev Genet. 2021;22(11):730-746. PMC8261392, F5

a | Cytokine converter cells sense the presence of two inflammatory cytokines expressed in psoriasis, TNF and IL-22, and express anti-inflammatory cytokines, IL-4 and IL-10, in response. The endogenous TNF receptor (TNFR)/NF-κB signalling pathway of HEK293 cells is rewired to activate expression of IL-22 receptor-α (IL-22RA) in the presence of TNF. When IL-22RA is expressed and IL-22 is present, IL-22RA and endogenous IL-10RB dimerize and activate the endogenous JAK–STAT pathway. STAT3 signalling is rewired to activate expression of anti-inflammatory cytokines IL-4 and IL-10 that can improve the psoriatic phenotype by calming inflammation. b | Highlighted strategies for engineering native therapeutic pathways in mesenchymal stem cells include expression of receptor intracellular domains to induce a pro-erythropoietic phenotype (step 1), transgenic expression of vascular endothelial growth factor (VEGF) (step 2) and upregulation of the native isoforms of VEGF to promote angiogenesis (step 3).

Text mining of the figure suggests these Mus musculus genes: Tnf, Il10rb, Stat3
